MNXR99589: Fe[e] Exchange

Reaction: Iron [side 1] = Iron [side 2]
Mass and charge balanced. Transport between compartments.

The same reaction in each source database:
- BiGG EX_fe_e (Fe[e] Exchange): Iron [model boundary] = Iron [extracellular]
- BiGG FEex (Iron transporter): Iron [periplasm] = Iron [extracellular]
- BiGG FEpp (Iron transporter): Iron [cytosol] = Iron [periplasm]
